EC 2.7.1.147: ADP-specific glucokinase (BRENDA) (part 3 of 3)
Reaction: ADP + D-glucose = AMP + D-glucose 6-phosphate

Castro-Fernandez, V.; Herrera-Morande, A.; Zamora, R.; Merino, F.; Gonzalez-Ordenes, F.; Padilla-Salinas, F.; Pereira, H.M.; Brandao-Neto, J.; Garratt, R.C.; Guixe, V. Reconstructed ancestral enzymes reveal that negative selection drove the evolution of substrate specificity in ADP-dependent kinases (2017), J. Biol. Chem., 292, 15598-15610 .
Organisms: Methanocaldococcus jannaschii, Methanocaldococcus jannaschii ATCC 43067, Thermococcus litoralis, Thermococcus litoralis ATCC 51850, uncultured bacterium
Protein: pfkC (Q58999) [Methanocaldococcus jannaschii, Methanocaldococcus jannaschii ATCC 43067]; glkA (Q7M537) [Thermococcus litoralis, Thermococcus litoralis ATCC 51850]; synthetic construct [uncultured bacterium]
Natural substrates and products: ADP + D-glucose -> AMP + D-glucose 6-phosphate [uncultured bacterium, Thermococcus litoralis, Methanocaldococcus jannaschii, Methanocaldococcus jannaschii ATCC 43067, Thermococcus litoralis ATCC 51850]
Substrates and products: the enzyme also shows phosphofructokinase activity, a bifunctional AncPFK/GK ancestor enzyme [uncultured bacterium]; the enzyme from Methanococcus jannaschii also shows phosphofructokinase activity, a bifunctional MjPFK/GK [Methanocaldococcus jannaschii, Methanocaldococcus jannaschii ATCC 43067]; the glucokinase from Thermococcus litoralis shows no activity with fructose 6-phosphate [Thermococcus litoralis, Thermococcus litoralis ATCC 51850]
Cofactors: ADP [Methanocaldococcus jannaschii]; ADP (dependent on) [uncultured bacterium, Thermococcus litoralis]
Metals and ions: Mg2+ (required) [uncultured bacterium, Thermococcus litoralis, Methanocaldococcus jannaschii]
Inhibitors (-): D-glucose [Methanocaldococcus jannaschii, Thermococcus litoralis]; enzyme TlGK is not significantly inhibited by D-fructose 6-phosphate [Thermococcus litoralis]
Ki: 14 mM for D-glucose (pH 7.8, 40°C) [Thermococcus litoralis]; 97 mM for D-glucose (pH 7.8, 40°C) [Methanocaldococcus jannaschii]
KM: 0.0011 mM for D-glucose (pH 7.8, 40°C) [Methanocaldococcus jannaschii]; 0.004 mM for D-glucose (pH 7.8, 40°C, wild-type enzyme) [uncultured bacterium]; 0.044 mM for D-glucose (pH 7.8, 40°C) [Thermococcus litoralis]; 1 mM for D-glucose (pH 7.8, 40°C, mutant E72A) [uncultured bacterium]
kcat: 0.24 s-1 for D-glucose (pH 7.8, 40°C, wild-type enzyme) [uncultured bacterium]; 0.3 s-1 for D-glucose (pH 7.8, 40°C, mutant E72A) [uncultured bacterium]; 5 s-1 for D-glucose (pH 7.8, 40°C) [Methanocaldococcus jannaschii]; 42 s-1 for D-glucose (pH 7.8, 40°C) [Thermococcus litoralis]
kcat/KM: 60 mM-1 s-1 for D-glucose (pH 7.8, 40°C, wild-type enzyme) [uncultured bacterium]; 81 mM-1 s-1 for D-glucose (pH 7.8, 40°C, mutant E72A) [uncultured bacterium]; 954.54 mM-1 s-1 for D-glucose (pH 7.8, 40°C) [Thermococcus litoralis]; 4545.45 mM-1 s-1 for D-glucose (pH 7.8, 40°C) [Methanocaldococcus jannaschii]
Function: evolution (consensus phylogenetic tree of the ADP-dependent sugar kinases family, evolutionary history of enzyme substrate affinity, reconstruction) [uncultured bacterium, Thermococcus litoralis, Methanocaldococcus jannaschii]; molecular modeling, docking with D-glucose and D-fructose 6-phosphate, and molecular dynamics [uncultured bacterium, Thermococcus litoralis, Methanocaldococcus jannaschii]
Variants: E72A (site-directed mutagenesis, the mutant shows reduced glucokinase and phosphofructokinase activities compared to wild-type enzyme) [uncultured bacterium]
pH optimum: 7.8 (assay at) [uncultured bacterium, Thermococcus litoralis, Methanocaldococcus jannaschii]
Temperature optimum: 40 °C (assay at) [uncultured bacterium, Thermococcus litoralis, Methanocaldococcus jannaschii]
Crystal structure: purified enzyme mutant E72A, hanging drop vapor diffusion method, mixing of 0.002 ml of 8 mg/ml protein in 25 mM HEPES/NaOH, pH 7.8, 30 mM MgCl2, 20 mM fructose 6-phosphate, and 20 mM AMP with 0.002 ml of reservoir solution containing 18% PEG 3350 and 0.15 M NaI, 3 days at 18°C, X-ray diffraction structure determination and analysis at 2.61 A resolution, molecular replacement using the structure of Pyrococcus horikoshii ADP-PFK (PDB ID 3DRW) split into small and large domains as search models [uncultured bacterium]
Cloning: gene glkA, phylogenetic analysis, recombinant expression of His-tagged enzyme in Escherichia coli strain BL21(DE3) [Thermococcus litoralis]; gene pfkC, phylogenetic analysis, recombinant expression of His-tagged enzyme in Escherichia coli strain BL21(DE3) [Methanocaldococcus jannaschii]; phylogenetic analysis, recombinant expression of His-tagged enzyme in Escherichia coli strain BL21(DE3) [uncultured bacterium]
Purification: recombinant His-tagged enzyme from Escherichia coli strain BL21(DE3) by nickel affinity chromatography, dialysis, and anion exchange chromatography [uncultured bacterium, Thermococcus litoralis, Methanocaldococcus jannaschii]
Names used: ADP-dependent glucokinase [uncultured bacterium, Thermococcus litoralis]; ADP-GK [uncultured bacterium, Thermococcus litoralis]; ancGK/PFK [uncultured bacterium]; MjPFK/GK [Methanocaldococcus jannaschii]; see also EC 2.7.1.146 [uncultured bacterium, Methanocaldococcus jannaschii]; tlGK [Thermococcus litoralis]

Grudnik, P.; Kaminski, M.M.; Rembacz, K.P.; Kuska, K.; Madej, M.; Potempa, J.; Dawidowski, M.; Dubin, G. Structural basis for ADP-dependent glucokinase inhibition by 8-bromo-substituted adenosine nucleotide (2018), J. Biol. Chem., 293, 11088-11099 .
Organisms: Homo sapiens, Pyrococcus horikoshii, Pyrococcus horikoshii ATCC 700860
Protein: ADPGK (Q9BRR6) [Homo sapiens]; glkA (O58328) [Pyrococcus horikoshii, Pyrococcus horikoshii ATCC 700860]
Natural substrates and products: ADP + D-glucose -> AMP + D-glucose 6-phosphate [Homo sapiens, Pyrococcus horikoshii, Pyrococcus horikoshii ATCC 700860]
Inhibitors (-): 8-bromoadenosine phosphate (competitive. The binding of the inhibitor induces major conformational changes) [Homo sapiens]; 8-bromoadenosine phosphate (competitive) [Pyrococcus horikoshii]
Ki: 0.16 mM for 8-bromoadenosine phosphate (pH 7.4, 37°C) [Pyrococcus horikoshii]; 0.27 mM for 8-bromoadenosine phosphate (pH 7.4, 37°C) [Homo sapiens]
KM: 0.12 mM for ADP (pH 7.4, 37°C) [Homo sapiens]; 0.13 mM for ADP (pH 7.4, 37°C) [Pyrococcus horikoshii]; 0.25 mM for D-glucose (pH 7.4, 37°C) [Homo sapiens]; 0.64 mM for D-glucose (pH 7.4, 37°C) [Pyrococcus horikoshii]
Crystal structure: sitting drop vapor diffusion method at 20°C, complex of the enzyme with glucose and 8-bromoadenosine phosphate [Homo sapiens, Pyrococcus horikoshii]
Cloning: expression in Escherichia coli [Homo sapiens, Pyrococcus horikoshii]
Names used: ADP-dependent glucokinase [Homo sapiens, Pyrococcus horikoshii]; ADPGK [Homo sapiens, Pyrococcus horikoshii]

Tokarz, P.; Wisniewska, M.; Kaminski, M.M.; Dubin, G.; Grudnik, P. Crystal structure of ADP-dependent glucokinase from Methanocaldococcus jannaschii in complex with 5-iodotubercidin reveals phosphoryl transfer mechanism (2018), Protein Sci., 27, 790-797 .
Organisms: Methanocaldococcus jannaschii, Methanocaldococcus jannaschii DSM 2661
Protein: pfkC (Q58999) [Methanocaldococcus jannaschii, Methanocaldococcus jannaschii DSM 2661]
Substrates and products: ADP + D-glucose -> AMP + D-glucose 6-phosphate [Methanocaldococcus jannaschii, Methanocaldococcus jannaschii DSM 2661]
Inhibitors (-): 5-iodotubercidin [Methanocaldococcus jannaschii]
Crystal structure: sitting drop vapor diffusion method at 20°C, crystal structure of the ADP-dependent glucokinase from Methanocaldococcus jannaschii in complex with the inhibitor 5-iodotubercidin [Methanocaldococcus jannaschii]
Cloning: expression in Escherichia coli [Methanocaldococcus jannaschii]

Tandon, A.; Birkenhagen, J.; Nagalla, D.; Koelker, S.; Sauer, S.W. ADP-dependent glucokinase as a novel onco-target for haematological malignancies (2020), Sci. Rep., 10, 13584 .
Organisms: Homo sapiens
Protein: ADPGK (Q9BRR6)
Substrates and products: ADP + D-glucose -> AMP + D-glucose 6-phosphate
Function: malfunction (ADPGK knock-out Ramos BL cells display abated in vitro and in vivo tumour aggressiveness, via tumour-macrophage co-culture, migration and Zebrafish xenograft studies. Perturbed glycolysis and visibly reduced markers of Warburg effect in ADPGK knock-out cells, finally leading to apoptosis. Knock-out cells show repression of MYC proto-oncogene, and up to four-fold reduction in accumulated mutations in translocated MYC); physiological function (the enzyme plays a major role in T-cell activation and induction of Warburg effect)
Source tissue: Burkitt lymphoma cell
Names used: ADP-dependent glucokinase; ADPGK

Imle, R.; Wang, B.T.; Stuetzenberger, N.; Birkenhagen, J.; Tandon, A.; Carl, M.; Himmelreich, N.; Thiel, C.; Groene, H.J.; Poschet, G.; Voelkers, M.; Guelow, K.; Schroeder, A.; Carillo, S.; Mittermayr, S.; Bones, J.; Kaminski, M.M.; Koelker, S.; Sauer, S.W. ADP-dependent glucokinase regulates energy metabolism via ER-localized glucose sensing (2019), Sci. Rep., 9, 14248 .
Organisms: Danio rerio, Homo sapiens
Protein: ADPGK (Q9BRR6) [Homo sapiens]
Function: malfunction (ADPGK knockdown in zebrafish embryos leads to short, dorsalized body axis induced by elevated apoptosis. ADPGK hypomorphic zebrafish display dysfunctional glucose metabolism) [Danio rerio]; malfunction (upon activation, ADPGK knockout Jurkat T cells display increased cell death and ER stress. The increase in cell death results from a metabolic catastrophe and knockout cells displayed severely disturbed energy metabolism hindering induction of Warburg phenotype) [Homo sapiens]; physiological function (the enzyme plays a critical role in T cell receptor activation-induced remodeling of energy metabolism. The enzyme is part of a glucose sensing system in the ER modulating metabolism via regulation of N- and O-glycosylation) [Danio rerio, Homo sapiens]
Localisation: endoplasmic reticulum [Danio rerio, Homo sapiens]
Source tissue: embryo [Danio rerio]; JURKAT cell [Homo sapiens]
Names used: ADP-dependent glucokinase [Danio rerio, Homo sapiens]; ADPGK [Danio rerio, Homo sapiens]